# ITGA4-PXN-YWHAZ complex

Organism: Cricetulus griseus
Source: CORUM
Cell line: CHO-B2 cells
Purification: coimmunoprecipitation; fluorescent resonance energy transfer
Reference: PMID 19401330

The integrity of the ITGA4-PXN-YWHAZ complex is essential for focused Cdc42 activity at the lamellipodial leading edge and directed cell movement. Since PXN from hamster was not available in the UniProt database at the time of annotation, the orthologous protein from human was used.

Subunits (3):
- Itga4 (integrin subunit alpha 4): integrin alpha-4
- Pxn (paxillin): Paxillin
- Ywhaz (tyrosine 3-monooxygenase/tryptophan 5-monooxygenase activation protein zeta): 14-3-3 protein zeta/delta

Synonyms: Integrin-alpha4\u201314-3-3zeta\u2013paxillin complex
Functions: regulation of cell motility
